MNXR130314: prostamide/prostaglandin F2alpha synthase

Reaction: tert-butanol + Glutaredoxin (oxidized) + H2O = Glutaredoxin (reduced) + tert-butyl hydroperoxide
Mass and charge balanced.
Compounds:
- tert-butanol (MNXM22008; chebi:45895), C4H10O, charge 0, SMILES CC(C)(C)O
- Glutaredoxin (oxidized) (MNXM729075; biggM:grxox), C6H7NO2S2*2, charge 0, SMILES [*]C(=O)C1CSSCC([*])C(=O)N1
- H2O (WATER; mnx:WATER), H2O, charge 0, SMILES [H]O[H]
- Glutaredoxin (reduced) (MNXM741333; biggM:grxrd), C6H9NO2S2*2, charge 0, SMILES [*]C(=O)C(CS)NC(=O)C([*])CS
- tert-butyl hydroperoxide (MNXM9135; chebi:64090), C4H10O2, charge 0, SMILES CC(C)(C)OO
EC numbers: 1.11.1.15 (Transferred entry: 1.11.1.24, 1.11.1.25, 1.11.1.26, 1.11.1.27, 1.11.1.28 and 1.11.1.29); 1.11.1.20 (prostamide/prostaglandin F2alpha synthase)

The same reaction in each source database:
- SABIO-RK 11215: Reduced thioredoxin + t-Butylhydroperoxide = H2O + Oxidized thioredoxin + t-Butanol
